Pathway: 1,6-anhydro-N-acetylmuramate degradation
Organism: Beutenbergia cavernae (strain ATCC BAA-8 / DSM 12333 / CCUG 43141 / JCM 11478 / NBRC 16432 / NCIMB 13614 / HKI 0122)

Class: Amino-sugar metabolism

Member: Anhydro-N-acetylmuramic acid kinase, gene anmK (Bcav_2199), UniProt C5BV64, EC 2.7.1.170
  1,6-anhydro-N-acetyl-beta-muramate + ATP + H2O = N-acetyl-D-muramate 6-phosphate + ADP + H(+) [RHEA:24952]
  Function: Catalyzes the specific phosphorylation of 1,6-anhydro-N-acetylmuramic acid (anhMurNAc) with the simultaneous cleavage of the 1,6-anhydro ring, generating MurNAc-6-P. Is required for the utilization of anhMurNAc either imported from the medium or derived from its own cell wall murein, and thus plays a role in cell wall recycling.
  Evidence for the pathway: by sequence model
